Tpe1 (MGI:MGI:103146)
GO-CAM causal activity model. Organism: Mus musculus.

Other statements:
- Tpe1 (located in extracellular region) [MGI:MGI:63042]